P4HB: pathway-derived functional interactions
Reactome functional interaction network. Organism: Homo sapiens.

P4HB acts on [activation] APOA1, APOA2, APOA4.
P4HB acts on [catalysis, same complex, shared input] COL10A1, COL1A1, COL1A2, COL3A1.
P4HB acts on [catalysis, shared input] INS.
P4HB acts on [catalysis] IL12A, IL12B, IL23A.
P4HB acts on and is acted on by [activation, catalysis, same complex, shared input] FAM20C.
P4HB is acted on by [activation] FAM20A.
P4HB is acted on by [catalysis, same complex] P4HA1, P4HA2, P4HA3.
P4HB is acted on by [catalysis] ERO1A, ERO1B, GPX7, GPX8.
P4HB is acted on by [expression control] FOS, JUND.
P4HB is functionally linked, without direction, to [activation, catalysis, inhibition] APOB.
P4HB is functionally linked, without direction, to [same complex, same reaction] MTTP.
P4HB is functionally linked, without direction, to [same complex, shared input] SHH.